Category: Epithelial cells 
Organism: Homo sapiens
Source: Vesiclepedia, tissue

Members (835):
- 2, A2M, ABCE1, ABI3BP, ACACA, ACLY, ACO1, ACOT7, ACP5, ACTB, ACTN1, ACTN4, ACTR1A, ACTR2, ACTR3, ADAM10, ADGRG2, ADSL, AGRN, AHCY, AHNAK, AHSG, AKR1B1, AKR1C1, AKR1C2, AKR1C3, ALAD, ALB, ALCAM, ALDH16A1, ALDH1L1, ALDH9A1, ALDOA, ALDOC, ANPEP, ANXA1, ANXA11, ANXA2, ANXA3, ANXA4, ANXA5, ANXA6, ANXA7, ANXA8L1, AOC3, AP1G1, AP2A1, AP2M1, AP2S1, APEH
- APOA1, APOD, APOE, APRT, ARCN1, ARF3, ARF5, ARG1, ARHGDIA, ARHGDIB, ARMC8, ARPC1B, ARPC2, ARPC3, ARPC4, ARRDC1, ASNS, ATIC, ATP1A1, ATP1B1, ATP5F1B, ATP6V1A, ATP6V1B2, ATP6V1E1, BANF1, BASP1, BCAP31, BLMH, BMP1, BROX, BSG, BST1, BUB3, C1QC, C1R, C1S, C3, C4A, C4B, C5AR1, C9, CACNA2D1, CAD, CALM1, CALM2, CALM3, CALML3, CALR, CAMK2D, CAP1
- CAPG, CAPN1, CAPN2, CAPNS1, CAPZA1, CAPZA2, CAPZB, CARS1, CAT, CBR1, CCAR2, CCT2, CCT3, CCT4, CCT5, CCT6A, CCT7, CCT8, CD109, CD151, CD163, CD1A, CD1B, CD276, CD36, CD38, CD44, CD47, CD58, CD63, CD81, CD82, CD9, CDC37, CDC42, CDCP1, CDH13, CDK1, CFL1, CHI3L1, CHMP1B, CHMP2B, CHMP4A, CHMP4B, CHMP5, CHP1, CIB1, CLIC1, CLSTN1, CLTC
- CLU, CLUH, CNDP2, CNP, COL12A1, COL17A1, COL1A1, COL1A2, COL3A1, COL4A2, COL6A1, COL6A2, COL6A3, COL6A6, COL7A1, COPA, COPB1, COPB2, COPG1, COPS2, COPS3, COPS4, COQ6, CORO1A, CORO1C, CP, CPA3, CPM, CPNE1, CPNE8, CRNN, CRYZ, CSE1L, CSPG4, CSTA, CSTB, CTNNA1, CTNNB1, CTNND1, CTPS1, CTSD, CTSG, CTSS, CYRIB, DARS1, DCTN1, DCTN2, DDAH2, DDB1, DDB2
- DDX39A, DDX3Y, DDX6, DEFA1B, DERA, DHX15, DHX9, DIP2B, DLD, DNAJA1, DNAJA2, DNPEP, DPP3, DPYSL2, DSG1, DSG3, DSP, DYNC1H1, DYNC1LI1, DYNLL1, ECPAS, EEF1A1, EEF1D, EEF1G, EEF2, EHD1, EHD2, EHD4, EIF2S1, EIF2S3, EIF3A, EIF3B, EIF3C, EIF3E, EIF3F, EIF3H, EIF3I, EIF3K, EIF3L, EIF3M, EIF4A1, EIF4A3, EIF5, ELANE, ENO1, EPB41L3, EPHA2, EPHX1, EPRS1, ESD
- EZR, F11R, F13A1, FAP, FARSA, FASN, FAT1, FAT2, FBLN1, FBN1, FBXO10, FCGBP, FDFT1, FDPS, FERMT3, FH, FKBP1A, FKBP4, FLG, FLG2, FLNA, FLNB, FLOT1, FLOT2, FMNL2, FN1, FREM2, FRYL, FSCN1, FTH1, FTL, G6PD, GANAB, GAPDH, GARS1, GART, GBE1, GCN1, GDI1, GDI2, GFPT1, GFUS, GGT5, GIPC1, GLUD1, GLUL, GMDS, GMPPA, GMPPB, GMPS
- GNA13, GNAI2, GNAI3, GNAQ, GNB1, GNG12, GNPDA1, GOLGA7, GOT1, GOT2, GPC1, GPI, GPNMB, GPR107, GPRC5A, GSN, GSR, GSS, GSTM3, GSTO1, GSTP1, GUSB, GYS1, H1-0, H1-10, H1-2, H1-3, H1-4, H1-5, H2AC12, H2AC21, H2AC6, H2AX, H2AZ1, H2BC15, H2BC17, H2BC3, H2BC5, H3C11, H4C4, HBA2, HDLBP, HGS, HK1, HLA-A, HLA-DQA1, HLA-DQB1, HLA-DRA, HLA-DRB1, HMGA2
- HNRNPA1, HNRNPC, HNRNPD, HNRNPH1, HNRNPK, HP, HRAS, HRNR, HSP90AA1, HSP90AB1, HSP90B1, HSPA1A, HSPA1B, HSPA4, HSPA5, HSPA8, HSPB1, HSPD1, HSPG2, HSPH1, HTRA1, IARS1, IDH1, IGLL5, IGSF8, ILF2, ILK, IMPDH2, IPO5, IPO7, IQGAP1, IST1, ITGA2, ITGA3, ITGA5, ITGA6, ITGAL, ITGAM, ITGAV, ITGAX, ITGB1, ITGB2, ITGB3, ITGB4, ITGB5, ITIH2, IVL, JUP, KCTD12, KIF5B
- KNTC1, KPNB1, KRT1, KRT10, KRT13, KRT14, KRT16, KRT17, KRT19, KRT2, KRT27, KRT3, KRT5, KRT6A, KRT6B, KRT71, KRT72, KRT77, KRT78, KRT9, LAMA1, LAMA2, LAMA3, LAMA4, LAMA5, LAMB1, LAMB3, LAMC1, LAMC2, LAMP1, LAMP2, LAP3, LARS1, LCP1, LDHA, LDHB, LDLR, LGALS1, LGALS3BP, LMAN1, LRP1, LRPAP1, LRRC17, LSP1, LSR, LTA4H, LTF, LYN, LYZ, MACROH2A1
- MACROH2A2, MAP4K4, MARCKS, MARCKSL1, MARS1, MAT2A, MBP, MCAM, MCM7, MDH1, ME1, MFGE8, MME, MMP14, MMP9, MNDA, MPO, MRC1, MSN, MTHFD1, MUC1, MUC5B, MVB12A, MVP, MYADM, MYH9, MYL12A, MYL6, MYO1B, MYO1C, MYO1F, MYOF, NAA15, NAA25, NACA, NAGK, NAMPT, NANS, NAP1L1, NCL, NCSTN, NDRG1, NEK7, NFX1, NHERF1, NIBAN2, NID1, NID2, NME1, NME2
- NMT1, NPEPL1, NPEPPS, NPM1, NQO1, NT5E, OLA1, OLFM4, OTUB1, OXA1L, P4HB, PA2G4, PABPC1, PACSIN3, PAICS, PARK7, PARP1, PARP4, PCBP1, PCNA, PDCD6, PDCD6IP, PDIA3, PDIA4, PEF1, PFKL, PFKP, PFN1, PGAM2, PGD, PGK1, PHGDH, PIGR, PKDREJ, PKM, PKP1, PLD3, PLEC, PLOD1, PLOD2, PLS3, PLTP, PNP, POSTN, PPIA, PPIB, PPL, PPP2CB, PPP2R1A, PPP2R2A
- PRDX1, PRKAR2A, PRKDC, PRMT1, PRMT5, PROCR, PRPF19, PSMA1, PSMA2, PSMA3, PSMA4, PSMA5, PSMA6, PSMA7, PSMB1, PSMB10, PSMB2, PSMB3, PSMB4, PSMB5, PSMB6, PSMB7, PSMB8, PSMB9, PSMC1, PSMC2, PSMC3, PSMC4, PSMC5, PSMC6, PSMD1, PSMD11, PSMD12, PSMD13, PSMD14, PSMD2, PSMD3, PSMD4, PSMD6, PSMD7, PSMD8, PTGFRN, PTMA, PTPRC, PTX3, PURA, PURB, PYGB, PYGL, QARS1
- RAB11A, RAB11B, RAB14, RAB1A, RAB35, RAB5C, RAB6A, RAB7A, RAB8A, RAB8B, RAC1, RACK1, RAD50, RALA, RAN, RAP1A, RAP1B, RAP2B, RAP2C, RARS1, RDX, RECQL, REEP5, RFTN1, RNF213, RNH1, RNPEP, RPL10, RPL10A, RPL11, RPL12, RPL13, RPL13A, RPL14, RPL15, RPL17, RPL18, RPL18A, RPL19, RPL21, RPL23, RPL27, RPL28, RPL3, RPL35A, RPL4, RPL5, RPL6, RPL7, RPL7A
- RPL8, RPL9P8, RPLP0, RPLP2, RPS11, RPS13, RPS14, RPS15A, RPS16, RPS18, RPS19, RPS2, RPS23, RPS24, RPS26, RPS3, RPS3A, RPS4X, RPS5, RPS6, RPS7, RPS8, RPS9, RPSA, RRAS2, RRM1, RTCB, RTN4, RUVBL1, RUVBL2, S100A11, S100A14, S100A16, S100A2, S100A6, S100A8, S100A9, SARS1, SCARB2, SDC1, SDC4, SDCBP, SDCBP2, SEC23A, SEPTIN2, SERPINB1, SERPINB2, SERPINB3, SERPINB5, SERPINB6
- SERPINE1, SERPINF1, SERPING1, SERPINH1, SET, SF3A2, SF3B1, SF3B3, SFN, SH3BGRL3, SH3GL1, SHANK1, SHROOM3, SLC16A1, SLC16A3, SLC1A5, SLC20A2, SLC2A1, SLC34A2, SLC38A1, SLC38A2, SLC38A5, SLC3A2, SLC44A1, SLC44A2, SLC7A5, SMC2, SMC4, SND1, SNRNP200, SOD2, SPATA31D1, SPRR3, SPTAN1, SPTBN1, SQSTM1, SRC, SRI, SRM, SRP68, ST13, STAT1, STIM2, STIP1, STOM, STRAP, STX4, STXBP3, SYNE1, SYNGR2
- TACSTD2, TAGLN, TAGLN2, TALDO1, TARDBP, TARS1, TCP1, TENM2, TF, TFRC, TGFBI, TGM1, TGM2, TGM3, THBS1, THBS2, TIMP1, TKT, TLN1, TMED10, TMSB4X, TNC, TNFSF11, TOLLIP, TOP1, TPI1, TPM4, TPP2, TRIM28, TSG101, TSN, TSNAX, TSPAN4, TTYH3, TUBA1B, TUBA1C, TUBA4A, TUBB, TUBB2A, TUBB3, TUBB4B, TUBB6, TXN, TYMP, UAP1, UBA1, UBC, UBR4, UGDH, UGP2
- UPF1, UPK3BL1, URB2, USP14, USP9X, VAMP8, VARS1, VASP, VAT1, VCAN, VCL, VCP, VIM, VPS13C, VPS26A, VPS28, VPS35, VPS37B, VPS37C, VPS4A, VPS4B, WDR1, XPO1, XRCC5, XRCC6, YBX1, YWHAB, YWHAE, YWHAG, YWHAH, YWHAQ, YWHAZ, ZC3H13, ZG16B, ZNF99